an ultra-long-chain omega-hydroxy fatty acyl-CoA (cpd44178) in ModelSEED biochemistry

formula C48H84N7O18P3RS, charge -4; SMILES CC(C)(COP(=O)([O-])OP(=O)([O-])OC[C@H]1O[C@@H](n2cnc3c(N)ncnc32)[C@H](O)[C@@H]1OP(=O)([O-])[O-])[C@@H](O)C(=O)NCCC(=O)NCCSC(=O)CCCCCCCCCCCCCCCCCCCCCCCCCC*O

Synonyms: an omega-hydroxylated ultra-long-chain acyl-CoA; an omega-hydroxylated ultra-long-chain fatty acyl-CoA; an omega-hydroxylated ultra-long-chain fatty acyl-coenzyme A

MetaCyc Omega-hydroxylated-ULC-Fatty-Acyl-CoA

Formed in:
- ATP + CoA + an ultra-long-chain omega-hydroxy fatty acid <=> PPi + AMP + an ultra-long-chain omega-hydroxy fatty acyl-CoA (rxn58947)
Consumed in:
- Sphingoids + an ultra-long-chain omega-hydroxy fatty acyl-CoA <=> CoA + H+ + an ultra-long-chain omega-hydroxyceramide (rxn60658)